MNXR151571: flavanone,NADPH:oxygen oxidoreductase

Reaction: tricetin (MNXM1343) + 2 NADP(+) (MNXM5) = 2 O2 (MNXM735438) + 2 NADPH (MNXM738702) + apigenin (MNXM879)
Not balanced or not checked.
EC numbers: 1.14.13.88 (Transferred entry: 1.14.14.81)

The same reaction in each source database:
- ModelSEED rxn04414 (flavanone,NADPH:oxygen oxidoreductase): 2 NADPH + 2 O2 + 2 H+ + Apigenin = 2 NADP + Tricetin
